Relations of Homo sapiens SMIM38 in Comparative Toxicogenomics Database, through Pathway Commons

SMIM38 is affected by S-(1,2-dichlorovinyl)-L-cysteine [PMID 35811015]; ethylparaben [PMID 37690743]; lipopolysaccharide [PMID 35811015].